Pathway figure: Cause-effect relationship between oxidative stress and type 2 diabetes mellitus (T2DM)
Paper: Measurement and Clinical Significance of Lipid Peroxidation as a Biomarker of Oxidative Stress: Oxidative Stress in Diabetes, Atherosclerosis, and Chronic Inflammation. Fumiaki Ito, et al. Antioxidants (Basel). 2019 Mar;8(3):72. PMC6466575, Figure 7
Automatic matches of the figure's words to Homo sapiens gene names (unchecked): MAPK12, MAPK11, MAPK13, MAPK8, MAPK14, MAPK1, MAPK3, MAPK9, MAPK10, NFKB1, AKT2, SLC2A4, IRS1, AKT1, AKT3

Caption: Cause-effect relationship between oxidative stress and type 2 diabetes mellitus (T2DM). Insulin stimulates insulin receptor signaling pathway, including the phosphorylation of insulin receptor substrate-1 (IRS-1), PI3-kinase, and PIP2 and the activation of Akt, eventually leading to the translocation of glucose transporter 4 (GLUT4) to the plasma membrane. Obesity-associated inflammation of the adipose tissue and liver induces macrophage infiltration and increase in pro-inflammatory cytokines and ROS generation. Increased ROS inhibits the insulin receptor signaling pathway, leading to insulin resistance and hyperinsulinemia.
